One subsystem of iLF82_1304, a genome-scale metabolic model of Escherichia coli LF82: 14 reactions and 25 genes.

- D-Cysteine + H2O => Hydrogen sulfide + Ammonium + Pyruvate in the cytosol. D-cysteine desulfhydrase (EC 4.4.1.15), encoded by dcyD. Rhea 11269, 11270; KEGG R01874; MetaNetX MNXR96992.
- O-Acetyl-L-serine + Hydrogen sulfide => Acetate + L-Cysteine + H+ in the cytosol. Cysteine synthase (EC 2.5.1.47, 2.5.1.65), encoded by cysK or cysM. Rhea 14829, 14831; KEGG R00897; MetaNetX MNXR97007.
- L-Cysteine + H2O => Hydrogen sulfide + Ammonium + Pyruvate in the cytosol. Cysteine Desulfhydrase (EC 4.4.1.28, 4.4.1.8, 4.4.1.1), encoded by tnaA or metC. Rhea 24932, 24931; KEGG R00782; MetaNetX MNXR96994.
- 3-Sulfino-L-alanine + 2 H+ => L-Alanine + Sulfur dioxide in the cytosol. L-cysteine sulfinic acid desulfurase (EC 4.1.1.12, 4.4.1.1), encoded by csdA. KEGG R00863; MetaNetX MNXR97008.
- Cys Gly + H2O => L-Cysteine + Glycine in the cytosol. Alanyl aminopeptidase (cys-gly) (EC 3.4.11.2, 3.4.13.18, 3.4.11.23, 3.4.11.1, 3.4.13.-), encoded by pepD or pepN or pepA or pepB. Rhea 28786, 28785; KEGG R00899; MetaNetX MNXR95828.
- Hydrogen cyanide + Mercaptopyruvate => H+ + Pyruvate + Thiocyanate in the cytosol. 3-mercaptopyruvate sulfurtransferase (EC 2.8.1.2), encoded by sseA. Rhea 21741, 21740; KEGG R03106; MetaNetX MNXR138585.
- ATP + GTP + H2O + Sulfate => Adenosine 5'-phosphosulfate + GDP + Phosphate + Diphosphate in the cytosol. Sulfate adenyltransferase (EC 2.7.7.4), encoded by cysN and cysD. MetaNetX MNXR104241.
- Adenosine 5'-phosphosulfate + ATP => ADP + H+ + 3'-Phosphoadenylyl sulfate in the cytosol. Adenylyl-sulfate kinase (EC 2.7.1.25), encoded by cysC. Rhea 24155, 24152; KEGG R00509; MetaNetX MNXR95159.
- 3'-Phosphoadenylyl sulfate + Reduced thioredoxin => 2 H+ + Adenosine 3',5'-bisphosphate + Sulfite + Oxidized thioredoxin in the cytosol. Phosphoadenylyl-sulfate reductase (thioredoxin) (EC 1.8.4.8), encoded by (cysH and trxC) or (cysH and trxA). KEGG R02021; MetaNetX MNXR102376.
- H2O + Adenosine 3',5'-bisphosphate => AMP + Phosphate in the cytosol. 3',5'-bisphosphate nucleotidase (EC 3.1.3.7, 3.1.3.97), encoded by cysQ. Rhea 10041, 10040; KEGG R00188; MetaNetX MNXR96321.
- 5 H+ + 3 NADPH + Sulfite => 3 H2O + Hydrogen sulfide + 3 NADP+ in the cytosol. Sulfite reductase (NADPH2) (EC 1.8.1.2), encoded by cysI and cysJ. Rhea 13802, 13803; KEGG R00858; MetaNetX MNXR104650.
- Glutaredoxin (reduced) + 3'-Phosphoadenylyl sulfate => Glutaredoxin (oxidized) + 2 H+ + Adenosine 3',5'-bisphosphate + Sulfite in the cytosol. Phosphoadenylyl-sulfate reductase (glutaredoxin) (EC 1.8.4.8), encoded by (cysH and grxA) or (cysH and grxB) or (cysH and grxD) or (cysH and grxC). MetaNetX MNXR102377.
- Acetyl-CoA + L-Serine <=> O-Acetyl-L-serine + CoA in the cytosol. Serine O-acetyltransferase (EC 2.3.1.30), encoded by cysE. Rhea 24560, 24563; KEGG R00586; MetaNetX MNXR104275.
- 2 Reduced glutathione + S-Sulfo-L-cysteine => L-Cysteine + Oxidized glutathione + H+ + Sulfite in the cytosol. S-sulfo-L-cysteine sulfite lyase, no gene assigned. MetaNetX MNXR104299.

Subsystem: Cysteine Metabolism